7-cyano-7-deazaguanine biosynthesis in Salmonella paratyphi C (strain RKS4594)

Class: Purine metabolism

Member: 7-cyano-7-deazaguanine synthase, gene queC (SPC_0469), UniProt C0Q7Y0, EC 6.3.4.20
  7-carboxy-7-carbaguanine + NH4(+) + 2 ATP => 7-cyano-7-carbaguanine + 2 AMP + 2 diphosphate + 2 H(+) [RHEA:27982]
  7-carboxy-7-carbaguanine + ATP + H(+) => 7-carboxyadenylyl-7-carbaguanine + diphosphate [RHEA:85175]
  7-carboxyadenylyl-7-carbaguanine + NH4(+) => 7-amido-7-carbaguanine + AMP + 2 H(+) [RHEA:85179]
  7-amido-7-carbaguanine + ATP => 7-iminomethyladenylyl-7-carbaguanine + diphosphate [RHEA:85183]
  7-iminomethyladenylyl-7-carbaguanine => 7-cyano-7-carbaguanine + AMP + H(+) [RHEA:85187]
  Cofactors: Zn(2+)
  Evidence for the pathway: by sequence model
